thiazolidine-4-carboxylic acid
Rattus norvegicus, Comparative Toxicogenomics Database, MeSH C003438

Effects on cell and tissue processes:
- thiazolidine-4-carboxylic acid inhibits the reaction [Ethanol results in increased membrane lipid catabolic process], in Microsomes, Liver (PMID 2634830)
- thiazolidine-4-carboxylic acid inhibits the reaction [Hydrogen Peroxide results in increased membrane lipid catabolic process], in Microsomes, Liver (PMID 2634830)
- thiazolidine-4-carboxylic acid inhibits the reaction [NADP results in increased membrane lipid catabolic process], in Microsomes, Liver (PMID 2634830)
